neurotropin
Rattus norvegicus, Comparative Toxicogenomics Database, MeSH C010491

Neurotropin affects the expression of mRNA:
- Bdnf (PMID 25283187)

Neurotropin affects the phosphorylation of protein:
- Creb1 (PMID 25283187)

Interactions in context:
- 5,7-Dihydroxytryptamine inhibits the reaction [neurotropin affects the expression of BDNF mRNA] (PMID 25283187)
- 5,7-Dihydroxytryptamine inhibits the reaction [neurotropin affects the phosphorylation of CREB1 protein] (PMID 25283187)
- neurotropin affects the phosphorylation of and affects the activity of MAPK1 protein (PMID 25283187)
- neurotropin affects the phosphorylation of and affects the activity of MAPK3 protein (PMID 25283187)
